Oxprenolol B1-Adrenergic Cardiac Muscle Relaxation Action Pathway (SMP0126219)

Organism: Homo sapiens
Category: Drug Action

Description
Oxprenolol is a non-selective beta blocker. It can be administered orally, where it passes through hepatic portal circulation, and enters the bloodstream and travels to act on cardiomyocytes. In bronchial and vascular smooth muscle, oxprenolol can compete with epinephrine for beta-2 adrenergic receptors. By competing with catecholamines for adrenergic receptors, it inhibits sympathetic stimulation of the heart. The reduction of neurotransmitters binding to beta receptor proteins in the heart inhibits adenylate cyclase type 1. Because adenylate cyclase type 1 typically activates cAMP synthesis, which in turn activates PKA production, which then activates SRC and nitric oxide synthase, its inhibition causes the inhibition of cAMP, PKA, SRC and nitric oxide synthase signaling. Following this chain of reactions, we see that the inhibition of nitric oxide synthase reduces nitric oxide production outside the cell which results in vasoconstriction. On a different end of this reaction chain, the inhibition of SRC in essence causes the activation of Caspase 3 and Caspase 9. This Caspase cascade leads to cell apoptosis. The net result of all these reactions is a decreased sympathetic effect on cardiac cells, causing the heart rate to slow and arterial blood pressure to lower; thus, oxprenolol administration and binding reduces resting heart rate, cardiac output, afterload, blood pressure and orthostatic hypotension. By prolonging diastolic time, it can prevent re-infarction. One potentially less than desirable effect of non-selective beta blockers like oxprenolol is the bronchoconstrictive effect exerted by antagonizing beta-2 adrenergic receptors in the lungs. Clinically, it is used to increase atrioventricular block to treat supraventricular dysrhythmias. Oxprenolol also reduce sympathetic activity and is used to treat hypertension, angina, migraine headaches, and hypertrophic subaortic stenosis. Some side effects of using oxprenolol may include lightheadedness, headache, weakness, and irritability.

Proteins
Tropomyosin alpha-1 chain (TPM1, P09493); Tropomyosin beta chain (TPM2, P07951); Beta-1 adrenergic receptor (ADRB1, P08588); Ryanodine receptor 2 (RYR2, Q92736); cAMP-dependent protein kinase type I-alpha regulatory subunit (PRKAR1A, P10644); Sodium/calcium exchanger 1 (SLC8A1, P32418); Sarcoplasmic/endoplasmic reticulum calcium ATPase 2 (ATP2A2, P16615); cAMP-dependent protein kinase catalytic subunit alpha (PRKACA, P17612)

Compounds and other labels in the diagram
Activation; Adenosine diphosphate; Adenosine triphosphate; Calcium; Epinephrine; Oxprenolol; Phosphate; Propranolol; Sodium; Troponin; Water

References
PMID 29126136, PMID 6356863, PMID 6344036, PMID 10441323, PMID 10441324, PMID 2844796, PMID 1374913, PMID 11241183, PMID 14702039, PMID 15046072, PMID 8809036